RHEA:20976: nitroalkane oxidase

Enzyme classification: EC 1.7.3.1, nitroalkane oxidase
Equation: a primary nitroalkane + O2 + H2O = an aldehyde + nitrite + H2O2 + H(+)
Left side:
- a primary nitroalkane [primary nitroalkane]: CHEBI:133972; formula CH2NO2R, charge 0; SMILES *C[N+](=O)[O-]
- O2 [dioxygen]: CHEBI:15379; formula O2, charge 0; SMILES O=O
- H2O [water]: CHEBI:15377; formula H2O, charge 0; SMILES O
Right side:
- an aldehyde [aldehyde]: CHEBI:17478; formula CHOR, charge 0; SMILES *C=O
- nitrite: CHEBI:16301; formula NO2, charge -1; SMILES O=N[O-]
- H2O2 [hydrogen peroxide]: CHEBI:16240; formula H2O2, charge 0; SMILES OO
- H(+) [hydron]: CHEBI:15378; formula H, charge 1; SMILES [H+]
Reaction SMILES (left to right): *C[N+](=O)[O-].O=O.[H]O[H]>>*C([H])=O.O=N[O-].[H]OO[H].[H+]
Status: approved, chemically balanced.
Gene Ontology function: GO:0052664 nitroalkane oxidase activity
Cross-references: MetaCyc RXN-11045; KEGG R10388
General form of 1 reaction(s):
- nitroethane + O2 + H2O = acetaldehyde + nitrite + H2O2 + H(+) (RHEA:50772)

Enzymes curated in Swiss-Prot (2 proteins, 2 organisms):
- Fusarium oxysporum (Fusarium vascular wilt): Nitroalkane oxidase (Q8X1D8; experimental; PMID:11867731, PMID:12862464, PMID:17994768, PMID:19265437, PMID:22538)
- Podospora anserina (strain S / ATCC MYA-4624 / DSM 980 / FGSC 10383) (Pleurage anserina): Pa_5_6340, Nitroalkane oxidase (B2AM55; experimental; PMID:20481475)

Literature: PMID:22538, PMID:28529198, PMID:17994768, PMID:15713081, PMID:20481475, PMID:12862464, PMID:19265437
